MAP4
cat, PhosphoSitePlus regulatory sites

Protein type: Cytoskeletal; Motility/polarity/chemotaxis
UniProt: ACK86564

Modified sites with a known effect (1):
- S924 phosphorylation: NVRSKVGsTENIKHQ | domain Tubulin-binding | process: cytoskeletal reorganization | PMID 20436166
